Subunit: ACOT11
Organism: Homo sapiens

Complexes listed under this subunit:
- ACOT11 x2 [PDB; PDB:3fo5, PDB:6vvq]